# CMP-N-acetyl-beta-neuraminate:a beta-D-galactosyl-(1->3)-N-acetyl-beta-D-galactosaminyl-R alpha-(2->3)-N-acetylneuraminyltransferase (configuration-inverting)
KEGG reaction R11715

Equation
CMP-N-acetylneuraminate + beta-D-Galactosyl-(1->3)-N-acetyl-beta-D-galactosaminyl-R <=> CMP + N-Acetyl-alpha-neuraminyl-(2->3)-beta-D-galactosyl-(1->3)-N-acetyl-beta-D-galactosaminyl-R

Compounds
CMP (C00055, C9H14N3O8P)
CMP-N-acetylneuraminate (C00128, C20H31N4O16P)
N-Acetyl-alpha-neuraminyl-(2->3)-beta-D-galactosyl-(1->3)-N-acetyl-beta-D-galactosaminyl-R (C15939, C25H41N2O19R)
beta-D-Galactosyl-(1->3)-N-acetyl-beta-D-galactosaminyl-R (C16177, C14H24NO11R)

Substrate-product pairs
N-Acetyl-alpha-neuraminyl-(2->3)-beta-D-galactosyl-(1->3)-N-acetyl-beta-D-galactosaminyl-R / beta-D-Galactosyl-(1->3)-N-acetyl-beta-D-galactosaminyl-R (RC00077)

Enzymes
2.4.99.3 Transferred to (EC 2.4.3.2)

Cross-references
RHEA: 52383
